Organism: Homo sapiens
Category: Metabolite Pathway / Drug Action

## Reactions
1. Transport: 3 Sodium [Extracellular Space] + Calcium [Cytosol] => Calcium [Extracellular Space] + 3 Sodium [Cytosol]; transporter: Sodium/calcium exchanger 1 (SLC8A1)
2. Transport: Potassium [Cytosol] => Potassium [Extracellular Space]; transporter: Potassium channel subfamily K member 1 (KCNK1), ATP-sensitive inward rectifier potassium channel (IKATP) (KCNJ8, ABCC8, KCNJ11, ABCC9), Voltage-gated rapid delayed rectifying potassium channel (IKr) (KCNE2, KCNH2, ALG10B), Inward rectifier potassium channel (IK1) (KCNJ2, KCNJ4), Voltage-gated slow delayed rectifying potassium channel (IK5) (KCNQ1, KCNE1), Voltage-gated ultra rapid delayed rectifying potassium channel (DLG1, KCNA5), Voltage-gated rapidly activating transient outward delayed rectifying potassium channel (IKto) (KCNIP2, KCND3), Acetylcholine-activated potassium channel (IKACh) (KCNJ5, KCNJ3)
3. Transport: Sodium [Extracellular Space] + Potassium [Cytosol] => Sodium [Cytosol] + Potassium [Extracellular Space]; transporter: Potassium/sodium hyperpolarization-activated cyclic nucleotide-gated channel 4 (HCN4)
4. Transport: 3 Sodium [Cytosol] + 2 Potassium [Extracellular Space] => 3 Sodium [Extracellular Space] + 2 Potassium [Cytosol]; transporter: Sodium/potassium ATPase (ATP1B2, ATP1A1, ATP1B1, FXYD2, ATP1A4, ATP1A2, ATP1B3, ATP1A3)
5. Transport: Sodium [Extracellular Space] => Sodium [Cytosol]; transporter: Voltage-gated sodium channel (INa) (SCN5A, SNTB1, SNTB2, SNTA1)
6. Transport: Calcium [Extracellular Space] => Calcium [Cytosol]; transporter: Voltage-gated T-type calcium channel (ICaT) (CACNA1G, CACNA1H), Voltage-depenent L-type calcium channel (CACNA2D2, CACNB1, CACNA1C)
7. Transport: Calcium [Cytosol] => Calcium [sarcoplasmic reticulum]; transporter: Ryanodine receptor 2 (RYR2)
8. Adenosine triphosphate [Cardiomyocyte, Cytosol] + Water [Cardiomyocyte, Cytosol] + Calcium [Cardiomyocyte, Cytosol] => Adenosine diphosphate [Cardiomyocyte, Cytosol] + Phosphate [Cardiomyocyte, Cytosol] + Calcium [Cardiomyocyte, sarcoplasmic reticulum]; enzyme: Sarcoplasmic/endoplasmic reticulum calcium ATPase 2 (ATP2A2) in sarcoplasmic reticulum; EC 3.6.3.8
9. Troponin + Calcium => Calcium_Troponin; in Cytoplasm

## Regulation
Activation (+): cAMP-dependent protein kinase catalytic subunit alpha (PRKACA) [Cytosol]; cAMP-dependent protein kinase type I-alpha regulatory subunit (PRKAR1A) [Cytosol]; G-protein signalling cascade; Beta-1 adrenergic receptor (ADRB1) [Cell Membrane]
Activation (+): cAMP-dependent protein kinase catalytic subunit alpha (PRKACA) [Cytosol]; cAMP-dependent protein kinase catalytic subunit alpha activates Voltage-depenent L-type calcium channel; Voltage-depenent L-type calcium channel (CACNA2D2, CACNA1C, CACNB1) [Cell Membrane]
Activation (+): cAMP-dependent protein kinase catalytic subunit alpha (PRKACA) [Cytosol]; cAMP-dependent protein kinase catalytic subunit alpha activates Ryanodine receptor 2; Ryanodine receptor 2 (RYR2) [sarcoplasmic reticulum]
Activation (+): Calcium [Cytosol]; Calcium activates Ryanodine receptor 2; Ryanodine receptor 2 (RYR2) [sarcoplasmic reticulum]
Activation (+): G-protein signalling cascade; Muscarinic acetylcholine receptor M2 (CHRM2) [Cell Membrane]; Acetylcholine-activated potassium channel (IKACh) (KCNJ5, KCNJ3)
Inhibition (-): Cardiac phospholamban inhibits Sarcoplasmic/endoplasmic reticulum calcium ATPase 2; Sarcoplasmic/endoplasmic reticulum calcium ATPase 2 (ATP2A2); Cardiac phospholamban (PLN) [sarcoplasmic reticulum]
[Calcium:Troponin] activates (+) Tropomyosin (TPM1, TPM2)
Inhibition (-): Levobunolol Inhibition of Beta-1 adrenergic receptor; Levobunolol; Beta-1 adrenergic receptor (ADRB1)

## Linked pathways
Muscle Contraction via Tropomyosin; G-protein signalling cascade; Cardiac phospholamban inhibits Sarcoplasmic/endoplasmic reticulum calcium ATPase 2; cAMP-dependent protein kinase catalytic subunit alpha activates Voltage-depenent L-type calcium channel; cAMP-dependent protein kinase catalytic subunit alpha activates Ryanodine receptor 2; Calcium activates Ryanodine receptor 2; Levobunolol Inhibition of Beta-1 adrenergic receptor

## Proteins
Sodium/potassium-transporting ATPase subunit alpha-3 (ATP1A3, P13637); Ryanodine receptor 2 (RYR2, Q92736); ATP-binding cassette sub-family C member 8 (ABCC8, Q09428); Sodium channel protein type 5 subunit alpha (SCN5A, Q14524); ATPase, (Na+)/K+ transporting, beta 4 polypeptide (B7ZKV8); Sodium/potassium-transporting ATPase subunit gamma (FXYD2, P54710); Beta-1-syntrophin (SNTB1, Q13884); Troponin; ATP-binding cassette sub-family C member 9 (ABCC9, O60706); Sodium/potassium-transporting ATPase subunit beta-3 (ATP1B3, P54709); Potassium voltage-gated channel subfamily A member 5 (KCNA5, P22460); Disks large homolog 1 (DLG1, Q12959); Sarcoplasmic/endoplasmic reticulum calcium ATPase 2 (ATP2A2, P16615); Sodium/calcium exchanger 1 (SLC8A1, P32418); Inward rectifier potassium channel 2 (KCNJ2, P63252); Muscarinic acetylcholine receptor M2 (CHRM2, P08172); cAMP-dependent protein kinase catalytic subunit alpha (PRKACA, P17612); Sodium/potassium-transporting ATPase subunit beta-1 (ATP1B1, P05026); Sodium/potassium-transporting ATPase subunit beta-2 (ATP1B2, P14415); Voltage-dependent L-type calcium channel subunit alpha-1C (CACNA1C, Q13936); Potassium voltage-gated channel subfamily H member 2 (KCNH2, Q12809); Beta-2-syntrophin (SNTB2, Q13425); Alpha-1-syntrophin (SNTA1, Q13424); Potassium voltage-gated channel subfamily KQT member 1 (KCNQ1, P51787); Sodium/potassium-transporting ATPase subunit alpha-4 (ATP1A4, Q13733); Cardiac phospholamban (PLN, P26678); Potassium/sodium hyperpolarization-activated cyclic nucleotide-gated channel 4 (HCN4, Q9Y3Q4); Sodium/potassium-transporting ATPase subunit alpha-1 (ATP1A1, P05023); Voltage-dependent calcium channel subunit alpha-2/delta-2 (CACNA2D2, Q9NY47); Voltage-dependent T-type calcium channel subunit alpha-1G (CACNA1G, O43497); ATP-sensitive inward rectifier potassium channel 11 (KCNJ11, Q14654); Voltage-dependent T-type calcium channel subunit alpha-1H (CACNA1H, O95180); Voltage-dependent L-type calcium channel subunit beta-1 (CACNB1, Q02641); Beta-1 adrenergic receptor (ADRB1, P08588); cAMP-dependent protein kinase type I-alpha regulatory subunit (PRKAR1A, P10644); Potassium voltage-gated channel subfamily E member 1 (KCNE1, P15382); Kv channel-interacting protein 2 (KCNIP2, Q9NS61); Potassium voltage-gated channel subfamily E member 2 (KCNE2, Q9Y6J6); G protein-activated inward rectifier potassium channel 1 (KCNJ3, P48549); G protein-activated inward rectifier potassium channel 4 (KCNJ5, P48544); Inward rectifier potassium channel 4 (KCNJ4, P48050); Potassium voltage-gated channel subfamily D member 3 (KCND3, Q9UK17); Potassium channel subfamily K member 1 (KCNK1, O00180); Sodium/potassium-transporting ATPase subunit alpha-2 (ATP1A2, P50993); ATP-sensitive inward rectifier potassium channel 8 (KCNJ8, Q15842); Putative Dol-P-Glc:Glc(2)Man(9)GlcNAc(2)-PP-Dol alpha-1,2-glucosyltransferase (ALG10B, Q5I7T1); Tropomyosin beta chain (TPM2, P07951); Tropomyosin alpha-1 chain (TPM1, P09493)

## Metabolites
Adenosine diphosphate; Adenosine triphosphate; Calcium; Levobunolol; Phosphate; Potassium; Sodium; Water

## Description
Levobunolol (also known as Betagan) is an ophthalmic beta blocker (non-selective) that can produce cardiovascular effects and systemic pulmonary effects. Levobunolol bind to beta1-adrenergic and beta2-adrenergic receptors in heart and vascular smooth muscle to block the binding of other adrenergic neurotransmitters such as norepinephrine, which lead to decreased blood pressure, heart rate and cardiac output.

## References
PMID 14576520, PMID 10443129, PMID 9373479, PMID 17459374, PMID 2892662, PMID 2891463, PMID 3019819, PMID 2825170, PMID 10477438, PMID 15164054, PMID 2430951, PMID 7536695, PMID 14702039, PMID 12953268

Pathway: Levobunolol Action Pathway (SMP0000666, PW000643)